SSTR4: pathway-derived functional interactions
Reactome functional interaction network. Organism: Homo sapiens.

- SSTR4 is acted on by [catalysis] GRK1, GRK2, GRK3, GRK4, GRK5, GRK6, GRK7.
- SSTR4 is functionally linked, without direction, to [same complex, shared input] ARRB1, ARRB2, CORT, GNAI1, GNAI2, GNAI3, GNAO1, GNAT3, GNB1, GNG10, GNG12, GNG13, GNG2, GNG3, GNG4, GNG5, GNG7, GNG8, GNGT1, GNGT2, SST.
- SSTR4 is inhibited by (-) [inhibition] GPSM1, GPSM3.